Target: ID3
Organism: Homo sapiens
Identifier: Q02535
Protein name: DNA-binding protein inhibitor ID-3

Regulation collected from pathway and interaction resources:
- CDK2 (Cyclin-dependent kinase 2) inhibits ID3 [CancerCellMap, HPRD, HPRD-phos, PhosphoPoint, PhosphoSite, REACH, SIGNOR, iPTMnet, phosphoELM; PMID 9372912, 28122577]
- PTK2B (Protein-tyrosine kinase 2-beta) activates ID3 [PhosphoSite, SIGNOR; PMID 25090023, 9372912]
- ATM (Serine-protein kinase ATM) acts on ID3 [PhosphoSite, REACH, RLIMS-P, Sparser; PMID 29026069]
- EGR1 (Early growth response protein 1) activates ID3 [SPIKE; PMID 12165491]
- Signalling regulators without a cited paper, each activates ID3: DAB2 [Cui2007, Wang]; SMAD1, SMAD4, SMAD5, SMAD9 [Wang]
- E2F4 (Transcription factor E2F4) induces transcription of ID3 [DoRothEA-A, HTRIdb, PAZAR, RegNetwork, TRED, DoRothEA confidence A; PMID 17531812, 21247883]
- KLF4 (Krueppel-like factor 4) represses transcription of ID3 [ExTRI, GEREDB, NTNU.Curated; PMID 12087069, 19618124]
- MYC (Myc proto-oncogene protein) induces transcription of ID3 [DoRothEA-A, ExTRI, HTRI, HTRIdb, RegNetwork, TRED, DoRothEA confidence A; PMID 12695333, 22564737]
- SMAD1 (SMAD family member 1) induces transcription of ID3 [KEGG, NTNU.Curated, RegNetwork, TFactS, TRED, DoRothEA confidence A; PMID 18372118, 21056086]
- SMAD5 (SMAD family member 5) induces transcription of ID3 [KEGG, NTNU.Curated, TFactS, DoRothEA confidence A; PMID 18372118, 21056086]
- AR (Androgen receptor) regulates transcription of ID3 [HTRIdb; PMID 20610535]
- BCL11A (BCL11 transcription factor A) induces transcription of ID3 [Pavlidis2021, ReMap, DoRothEA confidence D; PMID 24591644]
- CTNNB1 (Catenin beta-1) induces transcription of ID3 [TFactS; PMID 12782598]
- FOXP3 (Forkhead box protein P3) regulates transcription of ID3 [HTRIdb; PMID 20554955]
- NFIA (Nuclear factor 1 A-type) represses transcription of ID3 [SIGNOR; PMID 31838646]
- NFIB (Nuclear factor 1 B-type) represses transcription of ID3 [SIGNOR; PMID 31838646]
- NFIX (Nuclear factor 1 X-type) represses transcription of ID3 [SIGNOR; PMID 31838646]
- PAX7 (Paired box protein Pax-7) induces transcription of ID3 [ExTRI, NTNU.Curated; PMID 19458195]
- PTTG1 (Securin) induces transcription of ID3 [TRRUST; PMID 16926250]
- SMAD4 (SMAD family member 4) induces transcription of ID3 [ExTRI, KEGG, NTNU.Curated, ReMap, DoRothEA confidence B; PMID 18372118]
- TCF3 (Transcription factor E2-alpha) induces transcription of ID3 [ExTRI, NTNU.Curated; PMID 22564737]
- ZBTB18 (Zinc finger and BTB domain-containing protein 18) represses transcription of ID3 [NTNU.Curated; PMID 22234186]
- Transcription factors without a cited paper, each regulates transcription of ID3: E2F1 [ReMap, RegNetwork, TRED, DoRothEA confidence B]
- hsa-miR-125b targets the mRNA of ID3 [miRecords; PMID 18056640]
- Phosphorylation at Ser5 by CDK2 [HPRD, KEA, PhosphoSite, REACH, SIGNOR, phosphoELM; PMID 9372912, 28122577]; PTK2B [PhosphoSite]
- Phosphorylation at Tyr11 by PTK2B [PhosphoSite]
- Phosphorylation at Ser18 by PTK2B [PhosphoSite]
- Phosphorylation at Tyr48 by PTK2B [PhosphoSite]
- Phosphorylation at Ser65 by ATM [PhosphoSite, REACH, RLIMS-P, Sparser; PMID 29026069]
- Binding partners, no direction known: ADD1 [Cui2007, HPRD, Wang; PMID 10585876]; AKR1C2 [Cui2007, Wang]; DST [Cui2007, Wang]; ELK1 [CancerCellMap, HPRD, NetPath, SPIKE, Wang; PMID 10022839]; ELK4 [CancerCellMap, Cui2007, HPRD, NetPath, SPIKE, Wang; PMID 10022839]; FHL2 [HINT, HuRI, IntAct; PMID 18255255, 32296183]; GRB10 [Cui2007, Wang]; HES1 [Cui2007, HPRD, NetPath, SPIKE, Wang; PMID 11756408]; ID2 [Cui2007, Wang]; ID3 [HINT, HPRD, NetPath; PMID 18255255, 8645731, 10022839, 10585876, 11134340, 11756408, 11940648, 9242638]; IFI16 [HPRD, NetPath, SPIKE, Wang; PMID 11940648]; MYF5 [Cui2007, HINT, HPRD, HuRI, NetPath, SPIKE, Wang; PMID 9242638]; MYF6 [Cui2007, HPRD, NetPath, SPIKE, Wang; PMID 9242638]; MYOD1 [Cui2007, HINT, HPRD, NetPath, SPIKE, Wang; PMID 8759016, 9242638, 10585876]; MYOG [Cui2007, HPRD, NetPath, Wang; PMID 9242638]; PAX5 [Cui2007, HPRD, NetPath, SPIKE, Wang; PMID 12054881, 11134340]; SREBF1 [HPRD, NetPath, SPIKE, Wang; PMID 10585876, 16713569]; TGFBR2 [Cui2007, Wang]

Intercellular roles and location: intracellular
NetPath pathways: Inhibitor of differentiation (ID)